ZNF821 (Homo sapiens): relations recorded in Comparative Toxicogenomics Database
Pathway Commons computed the links between genes from records about chemicals. Many just mean that two genes share a chemical or a treatment in the cited papers.

ZNF821 has its expression controlled by INS [PMID 28628672].
ZNF821 is affected by 17beta-estradiol [PMID 23019147]; 3-isobutyl-1-methyl-7H-xanthine [PMID 28628672]; Arsenic [PMID 25304211]; N(alpha)-methyl-L-tryptophan [PMID 31054353]; Zinc deficiency [PMID 18356318]; acrolein [PMID 32699268]; afimoxifene [PMID 21233418]; alpha-pinene [PMID 32699268]; bisphenol A [PMID 28628672]; dexamethasone [PMID 28628672]; estrogen [PMID 21233418]; gallic acid [PMID 34408198]; indometacin [PMID 28628672]; ozone [PMID 32699268]; urethane [PMID 28818685]; volatile organic compound [PMID 32699268].